glycosyltransferase WbpZ (wbpZ, PA5447)

Organism: Pseudomonas aeruginosa PAO1
Location: Cytoplasmic
General function: lipopolysaccharide biosynthetic process, biosynthetic process, O antigen biosynthetic process
Specific function: transferase activity, transferring glycosyl groups, rhamnose binding, transferase activity, transferring glycosyl groups